Pathway: polypeptide chain elongation
Organism: Roseobacter denitrificans (strain ATCC 33942 / OCh 114) (Erythrobacter sp. (strain OCh 114)) (Roseobacter denitrificans)

Class: Protein biosynthesis

Member: Elongation factor P, gene efp (RD1_1746), UniProt Q169H6
  Location: Cytoplasm
  Function: Involved in peptide bond synthesis. Stimulates efficient translation and peptide-bond synthesis on native or reconstituted 70S ribosomes in vitro. Probably functions indirectly by altering the affinity of the ribosome for aminoacyl-tRNA, thus increasing their reactivity as acceptors for peptidyl transferase.
  Evidence for the pathway: by sequence model
